Phosphatidylglycerophosphate (cpd11454) in ModelSEED biochemistry

formula C8H11O13P2R2, charge -3, mass 380.0; SMILES *C(=O)OC[C@H](COP(=O)([O-])OC[C@@H](O)COP(=O)([O-])[O-])OC(*)=O

Synonyms: 1,2-Diacyl-sn-glycero-3-phospho-sn-glycerol 3'-phosphate; 1,2-diacyl-sn-glycero-3-phospho-(1'-sn-glycero-3'-phosphate); 1-(3-sn-phosphatidyl)-sn-glycerol 3-phosphate trianion; 3(3-Phosphatidyl-)L-glycerol 1-phosphate; 3(3-sn-Phosphatidyl)-sn-glycerol 1-phosphate; 3-phosphatidylglycerol 1-phosphate; Phosphatidylglycerophosphate, yeast-specific; phosphatidylglycerophosphate (B. subtilis)

KEGG C03892; ChEBI 60110; BiGG pgp_EC

Formed in:
- Glycerol-3-phosphate + 0.01 CDP-diacylglycerol <=> CMP + H+ + 0.01 Phosphatidylglycerophosphate (rxn05268)
- Glycerol-3-phosphate + CDP-diacylglycerol <=> CMP + H+ + Phosphatidylglycerophosphate (rxn06045, EC 2.7.8.5)
- Glycerol-3-phosphate + 0.02 CDP-diacylglycerol <=> CMP + H+ + 0.02 Phosphatidylglycerophosphate (rxn13815)
- Glycerol-3-phosphate + a CDP-1,2-diacyl-sn-glycerol <=> CMP + H+ + Phosphatidylglycerophosphate (rxn48765)
Consumed in:
- H2O + 0.01 Phosphatidylglycerophosphate <=> Phosphate + 0.01 pgly_BS (rxn05271, EC 3.1.3.27)
- H2O + Phosphatidylglycerophosphate <=> Phosphate + Phosphatidylglycerol (rxn06080, EC 3.1.3.27)
- H2O + 0.01 Phosphatidylglycerophosphate <=> Phosphate + 0.01 Phosphatidylglycerol (rxn09542)
- H2O + Phosphatidylglycerophosphate <=> Phosphate + Phospatidylglycerol (Ecoli) (rxn10107, EC 3.1.3.27)
- H2O + 0.02 Phosphatidylglycerophosphate <=> Phosphate + 0.02 Phosphatidylglycerol (rxn13887)
- ADP + H+ + Phosphatidylglycerophosphate <=> ATP + Phosphatidylglycerol (rxn50262)